AMS1 (SGD:S000003124)
Organism: Saccharomyces cerevisiae S288C
Type: Gene Ontology causal activity model

Annotated activities:
- AMS1 has alpha-mannosidase activity [direct assay: PMID 3281936]
- AMS1 acts in mannose catabolic process (part of cellular response to nitrogen starvation) [mutant phenotype: PMID 26947009]
- AMS1 acts in mannose catabolic process (part of cellular response to glucose starvation) [mutant phenotype: PMID 26947009]
- AMS1 acts in oligosaccharide catabolic process [mutant phenotype: PMID 12723970]
- AMS1 has zinc ion binding [automatically integrated combinatorial: PMID 30358795]
Other statements:
- AMS1 (located in fungal-type vacuole membrane) [direct assay: PMID 3281936]
- AMS1 (part of Cvt complex) [direct assay: PMID 20659891]